Organism: Bacillus cereus (strain AH187)

Member: Lipoprotein signal peptidase, gene lspA (BCAH187_A3945), UniProt B7HLM7, EC 3.4.23.36
  Release of signal peptides from bacterial membrane prolipoproteins. Hydrolyzes -Xaa-Yaa-Zaa-|-(S,diacylglyceryl)Cys-, in which Xaa is hydrophobic (preferably Leu), and Yaa (Ala or Ser) and Zaa (Gly or Ala) have small, neutral side chains.
  Location: Cell membrane; Multi-pass membrane protein
  Function: This protein specifically catalyzes the removal of signal peptides from prolipoproteins.
  Evidence for the pathway: by sequence model

Pathway: lipoprotein biosynthesis (signal peptide cleavage) (protein modification) in Bacillus cereus (strain AH187).
